Riboflavin biosynthesis in Thermotoga neapolitana (strain ATCC 49049 / DSM 4359 / NBRC 107923 / NS-E)

Class: Cofactor biosynthesis

Sub-pathway: riboflavin from 2-hydroxy-3-oxobutyl phosphate and 5-amino-6-(D-ribitylamino)uracil
Step 1 of 2: 6,7-dimethyl-8-ribityllumazine synthase, gene ribH (CTN_0757), UniProt B9K7K0, EC 2.5.1.78
  (2S)-2-hydroxy-3-oxobutyl phosphate + 5-amino-6-(D-ribitylamino)uracil = 6,7-dimethyl-8-(1-D-ribityl)lumazine + phosphate + 2 H2O + H(+) [RHEA:26152]
  Function: Catalyzes the formation of 6,7-dimethyl-8-ribityllumazine by condensation of 5-amino-6-(D-ribitylamino)uracil with 3,4-dihydroxy-2-butanone 4-phosphate. This is the penultimate step in the biosynthesis of riboflavin.
  Evidence for the pathway: by sequence model
